Glutamate--cysteine ligase catalytic subunit (gene GCLC, UniProt P48506, HMDBP00512, locus 6p12); also called GCS heavy chain, Gamma-ECS, Gamma-glutamylcysteine synthetase

Organism: Homo sapiens
Type: enzyme
EC: 6.3.2.2
General function: Involved in glutamate-cysteine ligase activity
Domains: GCS (PF03074)

Reactions:
reaction R00894 (experimental data)

Pathways:
2-Hydroxyglutric Aciduria (D And L Form) (SMP00136); 4-Hydroxybutyric Aciduria/Succinic Semialdehyde Dehydrogenase Deficiency (SMP00243); 5-oxoprolinase deficiency (SMP00500); 5-Oxoprolinuria (SMP00143); Beta-mercaptolactate-cysteine disulfiduria (SMP00499); Cysteine Metabolism (SMP00013); Cystinosis, ocular nonnephropathic (SMP00722); Gamma-glutamyl-transpeptidase deficiency (SMP00501); Gamma-Glutamyltransferase Deficiency (SMP00183); Glutamate Metabolism (SMP00072); glutathione biosynthesis; Glutathione metabolism (map00480); Glutathione metabolism (map00480); Glutathione Synthetase Deficiency (SMP00337); Homocarnosinosis (SMP00385); Hyperinsulinism-Hyperammonemia Syndrome (SMP00339); Succinic semialdehyde dehydrogenase deficiency (SMP00567)

Associated metabolites:
L-Glutamic acid (PMID 17139284, 17016423); gamma-Glutamylcysteine; L-Cysteine (PMID 15695431, 17615559); Adenosine triphosphate; ADP; Phosphate; Famotidine; alpha-Tocopherol (PMID 20153624)

Gene Ontology:
Biological process: negative regulation of transcription, DNA-dependent; glutathione biosynthetic process; negative regulation of neuron apoptotic process; response to oxidative stress; glutamate metabolic process; xenobiotic metabolic process; response to nitrosative stress; cell redox homeostasis; regulation of blood vessel size; response to arsenic-containing substance; negative regulation of apoptotic process; cysteine metabolic process; response to hormone stimulus; response to heat; regulation of mitochondrial depolarization; positive regulation of proteasomal ubiquitin-dependent protein catabolic process; L-ascorbic acid metabolic process; negative regulation of protein ubiquitination
Cellular component: glutamate-cysteine ligase complex; cytosol
Function: acid-amino acid ligase activity; catalytic activity; ligase activity, forming carbon-nitrogen bonds; ligase activity; glutamate-cysteine ligase activity
Molecular function: glutamate binding; ADP binding; glutamate-cysteine ligase activity; coenzyme binding; ATP binding; magnesium ion binding
Process: metabolic process; cellular metabolic process; peptide metabolic process; glutathione metabolic process; glutathione biosynthetic process

References:
PMID 14574404, PMID 15489334, PMID 1350904, PMID 7726839, PMID 10515893, PMID 9675072, PMID 10733484, PMID 12663448